Pinocembrin chalcone (cpd15110) in ModelSEED biochemistry

formula C15H12O4, charge 0, mass 256.0; SMILES O=C(/C=C/c1ccccc1)c1c(O)cc(O)cc1O; InChIKey LOYXTWZXLWHMBX-VOTSOKGWSA-N

KEGG C16404; MetaCyc CPD-6993

Formed in:
- 3 H+ + 3 Malonyl-CoA + Cinnamoyl-CoA => 4 CoA + 3 CO2 + Pinocembrin chalcone (rxn07777, EC 2.3.1.-, 2.3.1.74)
- 35 H+ + 19 Malonyl-CoA + 15 Cinnamoyl-CoA <=> 34 CoA + 12 CO2 + 12 Pinocembrin chalcone (rxn31540)
- (8E)-3,5,7-trioxo-9-phenylnon-8-enoyl-[chalcome synthase] <=> Pinocembrin chalcone + a chalcone synthase (rxn57366)
Consumed in:
- Pinocembrin chalcone => Pinocembrin (rxn07780, EC 5.5.1.6)